PTTG2 (Homo sapiens): relations recorded in Comparative Toxicogenomics Database
This database curates links between chemicals and genes. Its gene-to-gene pairs are inferred by rule, often only because both genes are linked to the same chemical, so the cited papers may not show a direct effect.

PTTG2 is affected by 2-methylcholine [PMID 21179406]; Arsenic [PMID 25304211]; CGP 52608 [PMID 28238834]; aflatoxin B1 [PMID 27153756]; benzo[a]pyrene [PMID 27901495]; caffeine [PMID 35688186]; calcitriol [PMID 21592394]; copper(II) sulfate [PMID 19549813]; ozone [PMID 35430440]; propanal [PMID 26079696]; sodium arsenite [PMID 29301061]; testosterone [PMID 21592394].
PTTG2 is in a complex with RORA.